MNXR135256: 11beta,21-Dihydroxy-3,20-oxo-5beta-pregnan-18-al:(acceptor) delta4-oxidoreductase

Reaction: AH2 + aldosterone = 5beta-dihydroaldosterone + A
Not balanced or not checked.
Compounds:
- AH2 (MNXM1102421; seedM:cpd11610)
- aldosterone (MNXM728835; chebi:27584), C21H28O5, charge 0, SMILES C[C@]12CCC(=O)C=C1CC[C@@H]1[C@@H]2[C@@H](O)C[C@]2(C=O)[C@@H](C(=O)CO)CC[C@@H]12
- 5beta-dihydroaldosterone (MNXM1108061; chebi:86389), C21H30O5, charge 0, SMILES C[C@]12CCC(=O)C[C@H]1CC[C@@H]1[C@@H]2[C@@H](O)C[C@]2(C=O)[C@@H](C(=O)CO)CC[C@@H]12
- A (MNXM35; chebi:13193), H4*, charge 0, SMILES [H][*]([H])([H])[H]

The same reaction in each source database:
- ModelSEED rxn06463 (11beta,21-Dihydroxy-3,20-oxo-5beta-pregnan-18-al:(acceptor) delta4-oxidoreductase; 11beta,21-Dihydroxy-3,20-oxo-5beta-pregnan-18-al:(acceptor); R03714): 11beta,21-Dihydroxy-3,20-oxo-5beta-pregnan-18-al + A = Aldosterone + AH2
